AKR1C1 (aldo-keto reductase family 1 member C1)
Homo sapiens, PhosphoSitePlus regulatory sites

Protein type: EC 1.1.1.112; EC 1.1.1.149; EC 1.3.1.20; Oxidoreductase; Xenobiotic Metabolism - metabolism by cytochrome P450
UniProt: Q04828

Modified sites with a known effect (2):
- K185 ubiquitylation: NKPGLKYkPVCNQVE | domain Aldo_ket_red | function: molecular association, regulation | process: carcinogenesis, induced; cell motility, induced; transcription, induced | protein binding: STAT3 (induced) | note: pro-metastatic, induces transcription of metastasis-related target genes (SOX2  and TWIST) | PMID 32104503
- K201 ubiquitylation: HPYFNQRkLLDFCKS | domain Aldo_ket_red | function: molecular association, regulation | process: carcinogenesis, induced; cell motility, induced; transcription, induced | protein binding: STAT3 (induced) | note: pro-metastatic, induces transcription of metastasis-related target genes (SOX2  and TWIST) | PMID 32104503
